Automatic matches of the figure's words to Homo sapiens gene names (unchecked): CLOCK, BMAL1, WEE1, FBXW7

Caption: The cross-talk between the cell cycle and the circadian rhythm. The cross-talk between the cell cycle and the circadian rhythm can occur via three major molecular mechanisms. Firstly, mitosis inhibitor protein kinase WEE1 regulates the G2/M transition by phosphorylating the amino acids of Cdk1 thereby inhibiting the kinase activity and preventing entry into mitosis. Wee1 gene promoter consists of CLOCK/BMAL1 responsive E-box elements that control the expression of WEE1 in a circadian manner. Secondly, the transition of the G1 to S phase is under the circadian control ROR/REV-ERB pathway by targeting the p21Waf1/CIP1 a cyclin-dependent kinase inhibitor that negatively regulates the cell cycle progression. Thirdly, the phosphorylation of REV-ERBα via CDK1 targets this clock transcription inhibitory component for ubiquitination and degradation by the F-box protein FBXW7. Abbreviations: BMAL1, Bone Muscle Arnt-like protein 1; CDK1, Cyclin-dependent kinase 1; CLOCK, Circadian Locomotor Output Cycles Kaput; E-box, Enhancer box; F/box/FBXW7, F-Box And WD Repeat Domain Containing 7; G1 phase, Gap1 phase; G2/M transition, Gap2/Mitosis transition; p21Waf1/CIP1, Cyclin-dependent kinase inhibitor 1; REV-ERBα, nuclear receptor subfamily 1, group D, member 1; ROR, Retinoic acid receptor-related Orphan Receptor; S phase, Synthetic phase.
Paper: Understanding the Emerging Link Between Circadian Rhythm, Nrf2 Pathway, and Breast Cancer to Overcome Drug Resistance. Supriya Bevinakoppamath, et al. Front Pharmacol. 2021;12:719631. PMC8807567, F3
Pathway figure: Understanding the Emerging Link Between Circadian Rhythm, Nrf2 Pathway, and Breast Cancer to Overcome Drug Resistance
